Organism: Homo sapiens

Regulation collected from pathway and interaction resources:
- Binding partners, no direction known: CSNK2B [HPRD, SPIKE; PMID 14667819, 17145710]

Intercellular roles and location: intracellular

Target: ZNF44
Identifier: P15621
Protein name: Zinc finger protein 44